MNXR170692: reaction in the MetaNetX namespace

Reaction: H(+) + AMP + 5'-triphosphoadenylyl-(2'->5')-adenosine = 5'-triphosphoadenylyl-(2'->5')-adenylyl-(2'->5')-adenosine + H2O
Mass and charge balanced.
Compounds:
- H(+) (MNXM1; mnx:PROTON), H, charge 1, SMILES [H+]
- AMP (MNXM728294; chebi:456215), C10H12N5O7P, charge -2, SMILES NC1=NC=NC2=C1N=CN2[C@@H]1O[C@H](COP(=O)([O-])[O-])[C@@H](O)[C@H]1O
- 5'-triphosphoadenylyl-(2'->5')-adenosine (MNXM746155; chebi:140294), C20H23N10O19P4, charge -5, SMILES NC1=NC=NC2=C1N=CN2[C@@H]1O[C@H](COP(=O)([O-])O[C@@H]2[C@H](O)[C@@H](COP(=O)([O-])OP(=O)([O-])OP(=O)([O-])[O-])O[C@H]2N2C=NC3=C2N=CN=C3N)[C@@H](O)[C@H]1O
- 5'-triphosphoadenylyl-(2'->5')-adenylyl-(2'->5')-adenosine (MNXM741710; chebi:67143), C30H34N15O25P5, charge -6, SMILES NC1=NC=NC2=C1N=CN2[C@@H]1O[C@H](COP(=O)([O-])O[C@@H]2[C@H](O)[C@@H](COP(=O)([O-])O[C@@H]3[C@H](O)[C@@H](COP(=O)([O-])OP(=O)([O-])OP(=O)([O-])[O-])O[C@H]3N3C=NC4=C3N=CN=C4N)O[C@H]2N2C=NC3=C2N=CN=C3N)[C@@H](O)[C@H]1O
- H2O (WATER; mnx:WATER), H2O, charge 0, SMILES [H]O[H]

The same reaction in each source database:
- Rhea 56328: 5'-triphosphoadenylyl-(2'->5')-adenylyl-(2'->5')-adenosine + H2O = 5'-triphosphoadenylyl-(2'->5')-adenosine + AMP + H(+)
